Rutin (part 1 of 2)
Rattus norvegicus, Comparative Toxicogenomics Database, MeSH D012431

Rutin results in decreased expression of mRNA:
- Ccl5, Cx3cl1, Cxcl12, Il18, Il1b, Il6, Nos2, Ptgs2, Tnf (PMID 28693884)

Rutin results in increased expression of protein:
- Cyp19a1, Esr2, Fshr, Star (PMID 29899696)
- Il10, Itgam, Mrc1, Slamf1 (PMID 28693884)
- Sirt1 (PMID 30365940)

Rutin results in decreased expression of protein:
- Cd68, Il6, Nos2, Tnf (PMID 28693884)

Rutin results in increased expression of mRNA:
- Gdnf, Il10 (PMID 28693884)
- Pon1 (PMID 25478064)
- Sirt1 (PMID 30365940)

Interactions in context:
- Rutin inhibits the reaction [Carbon Tetrachloride results in decreased expression of ABCA1 mRNA] (PMID 25478064)
- Rutin inhibits the reaction [Carbon Tetrachloride results in decreased expression of ABCA1 protein] (PMID 25478064)
- Rutin inhibits the reaction [Acrylamide results in increased expression of ACHE protein] (PMID 36657526)
- Rutin inhibits the reaction [[Copper Sulfate results in increased abundance of Copper] which results in decreased activity of ACHE protein] (PMID 32881150)
- Rutin inhibits the reaction [Isoproterenol results in increased expression of AGT protein] (PMID 24117263)
- Rutin inhibits the reaction [Fructose results in decreased phosphorylation of AKT1 protein] (PMID 22426011)
- Rutin inhibits the reaction [Cadmium Chloride results in increased expression of ATF6 mRNA] (PMID 30973085)
- Rutin inhibits the reaction [Cadmium Chloride results in increased expression of ATF6 protein] (PMID 30973085)
- Rutin inhibits the reaction [Oxidopamine results in increased expression of ATXN2 mRNA] (PMID 25129099)
- Rutin inhibits the reaction [Oxidopamine results in increased expression of ATXN3 mRNA] (PMID 25129099)
- [Rutin co-treated with Chitosan] inhibits the reaction [Cyclophosphamide results in increased expression of BAX mRNA] (PMID 38211767)
- Rutin inhibits the reaction [Cadmium Chloride affects the localization of BAX protein] (PMID 30973085)
- Rutin inhibits the reaction [[Copper Sulfate results in increased abundance of Copper] which results in increased expression of BAX protein] (PMID 32881150)
- Rutin inhibits the reaction [Oxygen deficiency results in increased expression of BAX mRNA] (PMID 33413359)
- Rutin inhibits the reaction [Oxygen deficiency results in increased expression of BAX protein] (PMID 33413359)
- Rutin inhibits the reaction [Cholesterol, Dietary results in increased expression of BBC3 mRNA] (PMID 27239252)
- [Rutin co-treated with Chitosan] inhibits the reaction [Cyclophosphamide results in decreased expression of BCL2 mRNA] (PMID 38211767)
- Rutin inhibits the reaction [Cadmium Chloride results in decreased expression of BCL2 protein] (PMID 30973085)
- Rutin inhibits the reaction [Carbon Tetrachloride results in decreased expression of BCL2 mRNA] (PMID 26062544)
- Rutin inhibits the reaction [[Copper Sulfate results in increased abundance of Copper] which results in increased expression of BCL2 protein] (PMID 32881150)
- Rutin inhibits the reaction [Oxygen deficiency results in decreased expression of BCL2 mRNA] (PMID 33413359)
- Rutin inhibits the reaction [Oxygen deficiency results in decreased expression of BCL2 protein] (PMID 33413359)
- Rutin inhibits the reaction [Carbon Tetrachloride results in increased expression of BCL2L1 mRNA] (PMID 26062544)
- Rutin inhibits the reaction [pirarubicin results in increased phosphorylation of BRAF protein] (PMID 32864822)
- Rutin inhibits the reaction [Fructose results in increased expression of CASP1 protein] (PMID 22426011)
- Rutin inhibits the reaction [Cadmium Chloride results in increased cleavage of CASP12 protein] (PMID 30973085)
- Rutin inhibits the reaction [Cadmium Chloride results in increased cleavage of CASP3 protein] (PMID 30973085)
- Rutin inhibits the reaction [Cholesterol, Dietary results in increased cleavage of CASP3 protein] (PMID 27239252)
- Rutin inhibits the reaction [Cholesterol, Dietary results in increased expression of CASP3 mRNA] (PMID 27239252)
- Rutin inhibits the reaction [Oxidopamine results in increased expression of CASP3 mRNA] (PMID 25129099)
- Rutin inhibits the reaction [Oxygen deficiency results in increased cleavage of CASP3 protein] (PMID 33413359)
- Rutin inhibits the reaction [Oxygen deficiency results in increased expression of CASP3 mRNA] (PMID 33413359)
- Rutin inhibits the reaction [Oxidopamine results in increased expression of CASP7 mRNA] (PMID 25129099)
- Rutin inhibits the reaction [Carbon Tetrachloride results in decreased expression of CAT mRNA] (PMID 25478064)
- Rutin inhibits the reaction [Carbon Tetrachloride results in decreased expression of CAT protein] (PMID 25478064)
- Rutin inhibits the reaction [Cisplatin results in decreased expression of CAT protein] (PMID 21605616)
- Rutin inhibits the reaction [[Copper Sulfate results in increased abundance of Copper] which results in decreased activity of CAT protein] (PMID 32881150)
- Rutin inhibits the reaction [Cyclophosphamide results in decreased activity of CAT protein] (PMID 25753322)
- Rutin inhibits the reaction [Oxygen deficiency results in decreased activity of CAT protein] (PMID 33413359)
- Rutin inhibits the reaction [Carbon Tetrachloride results in increased expression of CCL2 protein] (PMID 25478064)
- Lipopolysaccharides inhibits the reaction [Rutin results in decreased expression of CCL5 mRNA] (PMID 28693884)
- Rutin inhibits the reaction [Isoproterenol results in increased expression of CCN2 mRNA] (PMID 24117263)
- Rutin inhibits the reaction [Isoproterenol results in increased expression of CCN2 protein] (PMID 24117263)
- Rutin inhibits the reaction [Acrylamide results in decreased expression of CHAT protein] (PMID 36657526)
- Lipopolysaccharides inhibits the reaction [Rutin results in decreased expression of CXCL12 mRNA] (PMID 28693884)
- Rutin inhibits the reaction [Cadmium Chloride results in increased activity of CYCS protein] (PMID 30973085)
- Rutin inhibits the reaction [Oxygen deficiency results in increased expression of CYCS mRNA] (PMID 33413359)
- Rutin inhibits the reaction [Oxygen deficiency results in increased expression of CYCS protein] (PMID 33413359)
- [Rutin co-treated with Chitosan] inhibits the reaction [Cyclophosphamide results in decreased expression of CYP11A1 mRNA] (PMID 38211767)
- Rutin inhibits the reaction [Cadmium Chloride results in increased expression of DDIT3 mRNA] (PMID 30973085)
- Rutin inhibits the reaction [Cadmium Chloride results in increased expression of DDIT3 protein] (PMID 30973085)
- Rutin inhibits the reaction [Carbon Tetrachloride results in increased expression of EGF mRNA] (PMID 26062544)
- Rutin inhibits the reaction [Oxidopamine results in increased expression of EGLN1 mRNA] (PMID 25129099)
- Rutin inhibits the reaction [Cadmium Chloride results in increased phosphorylation of EIF2S1 protein] (PMID 30973085)
- Rutin inhibits the reaction [Carbon Tetrachloride results in increased expression of FADD mRNA] (PMID 26062544)
- Rutin inhibits the reaction [Isoproterenol results in increased expression of FN1 protein] (PMID 24117263)
- Rutin inhibits the reaction [Carbon Tetrachloride results in increased expression of GPT protein] (PMID 25478064, 26062544)
- Rutin inhibits the reaction [Cholesterol, Dietary results in increased expression of GPT protein] (PMID 27239252)
- Rutin inhibits the reaction [Cyclophosphamide results in increased activity of GPT protein] (PMID 25753322)
- Rutin inhibits the reaction [Carbon Tetrachloride results in decreased expression of GPX1 mRNA] (PMID 25478064)
- Rutin inhibits the reaction [Carbon Tetrachloride results in decreased expression of GPX1 protein] (PMID 25478064)
- Rutin inhibits the reaction [Cisplatin results in decreased expression of GSR protein] (PMID 21605616)
- Rutin inhibits the reaction [Cyclophosphamide results in decreased activity of GSR protein] (PMID 25753322)
- Rutin inhibits the reaction [Oxygen deficiency results in increased expression of HIF1A mRNA] (PMID 33413359)
- Rutin inhibits the reaction [Oxygen deficiency results in increased expression of HIF1A protein] (PMID 33413359)
- Rutin inhibits the reaction [Cadmium Chloride results in increased expression of HSPA5 mRNA] (PMID 30973085)
- Rutin inhibits the reaction [Cadmium Chloride results in increased expression of HSPA5 protein] (PMID 30973085)
- [Lipopolysaccharides co-treated with Rutin] results in decreased expression of IGF1 mRNA (PMID 28693884)
- Lipopolysaccharides promotes the reaction [Rutin results in increased expression of IL10 mRNA] (PMID 28693884)
- Rutin inhibits the reaction [Fructose results in increased expression of IL18 protein] (PMID 22426011)
- Lipopolysaccharides inhibits the reaction [Rutin results in decreased expression of IL1B mRNA] (PMID 28693884)
- Rutin inhibits the reaction [Fructose results in increased expression of IL1B protein] (PMID 22426011)
- Lipopolysaccharides inhibits the reaction [Rutin results in decreased expression of IL6 mRNA] (PMID 28693884)
- Rutin inhibits the reaction [Carbon Tetrachloride results in increased expression of IL6 mRNA] (PMID 26062544)
- Rutin inhibits the reaction [Cholesterol, Dietary results in increased expression of IL6 mRNA] (PMID 27239252)
- Rutin inhibits the reaction [Cyclophosphamide results in increased expression of IL6 protein] (PMID 25753322)
- Rutin inhibits the reaction [Fructose results in increased expression of IL6 protein] (PMID 22426011)
- Rutin inhibits the reaction [Fructose results in increased expression of INS1 protein] (PMID 19605544)
- Rutin inhibits the reaction [Fructose results in decreased phosphorylation of INSR protein] (PMID 22426011)
- Rutin inhibits the reaction [Fructose results in decreased phosphorylation of IRS1 protein] (PMID 22426011)
- Lipopolysaccharides inhibits the reaction [Rutin results in increased expression of ITGAM protein] (PMID 28693884)
- Rutin inhibits the reaction [Carbon Tetrachloride results in increased expression of JAK1 mRNA] (PMID 26062544)
- Rutin inhibits the reaction [Fructose results in decreased phosphorylation of JAK2 protein] (PMID 22426011)
- Rutin inhibits the reaction [Fructose results in increased expression of LEP protein] (PMID 22426011)
- Rutin inhibits the reaction [Fructose results in increased expression of and results in increased phosphorylation of LEPR protein] (PMID 22426011)
- Rutin inhibits the reaction [Fructose results in decreased expression of LGALS9 mRNA] (PMID 19605544)
- Rutin inhibits the reaction [Fructose results in decreased expression of LGALS9 protein] (PMID 19605544)
- Rutin inhibits the reaction [Carbon Tetrachloride results in increased expression of MAP2K5 mRNA] (PMID 26062544)
- Rutin inhibits the reaction [Acrylamide results in decreased phosphorylation of MAPK1 protein] (PMID 36657526)
- Rutin inhibits the reaction [Fructose results in decreased phosphorylation of MAPK1 protein] (PMID 22426011)
- Rutin inhibits the reaction [pirarubicin results in increased phosphorylation of MAPK1 protein] (PMID 32864822)
- Rutin inhibits the reaction [Acrylamide results in decreased phosphorylation of MAPK3 protein] (PMID 36657526)
- Rutin inhibits the reaction [Fructose results in decreased phosphorylation of MAPK3 protein] (PMID 22426011)
- Rutin inhibits the reaction [pirarubicin results in increased phosphorylation of MAPK3 protein] (PMID 32864822)
- Rutin inhibits the reaction [pirarubicin results in decreased expression of MIR100 mRNA] (PMID 32864822)
- Rutin inhibits the reaction [pirarubicin results in increased expression of MIR125B1 mRNA] (PMID 32864822)
- Rutin inhibits the reaction [pirarubicin results in increased expression of MIR1306 mRNA] (PMID 32864822)
- Rutin inhibits the reaction [pirarubicin results in decreased expression of MIR152 mRNA] (PMID 32864822)
- Rutin inhibits the reaction [pirarubicin results in decreased expression of MIR181C mRNA] (PMID 32864822)
- Rutin inhibits the reaction [pirarubicin results in increased expression of MIR185 mRNA] (PMID 32864822)
- Rutin inhibits the reaction [pirarubicin results in decreased expression of MIR195 mRNA] (PMID 32864822)
- Rutin inhibits the reaction [pirarubicin results in increased expression of MIR196A1 mRNA] (PMID 32864822)
- Rutin inhibits the reaction [pirarubicin results in decreased expression of MIR199A2 mRNA] (PMID 32864822)
- Rutin inhibits the reaction [pirarubicin results in increased expression of MIR204 mRNA] (PMID 32864822)
- Rutin inhibits the reaction [pirarubicin results in increased expression of MIR207 mRNA] (PMID 32864822)
- Rutin inhibits the reaction [pirarubicin results in decreased expression of MIR208B mRNA] (PMID 32864822)
- Rutin inhibits the reaction [pirarubicin results in increased expression of MIR211 mRNA] (PMID 32864822)
- Rutin inhibits the reaction [pirarubicin results in decreased expression of MIR22 mRNA] (PMID 32864822)
- Rutin inhibits the reaction [pirarubicin results in decreased expression of MIR26B mRNA] (PMID 32864822)
- Rutin inhibits the reaction [pirarubicin results in increased expression of MIR296 mRNA] (PMID 32864822)
- Rutin inhibits the reaction [pirarubicin results in increased expression of MIR297 mRNA] (PMID 32864822)
- Rutin inhibits the reaction [pirarubicin results in increased expression of MIR3099 mRNA] (PMID 32864822)
- Rutin inhibits the reaction [pirarubicin results in increased expression of MIR30C1 mRNA] (PMID 32864822)
- Rutin inhibits the reaction [pirarubicin results in increased expression of MIR3102 mRNA] (PMID 32864822)
- Rutin inhibits the reaction [pirarubicin results in increased expression of MIR3558 mRNA] (PMID 32864822)
- Rutin inhibits the reaction [pirarubicin results in increased expression of MIR3584 mRNA] (PMID 32864822)
- Rutin inhibits the reaction [pirarubicin results in increased expression of MIR3588 mRNA] (PMID 32864822)
- Rutin inhibits the reaction [pirarubicin results in increased expression of MIR365B mRNA] (PMID 32864822)
- Rutin inhibits the reaction [pirarubicin results in increased expression of MIR483 mRNA] (PMID 32864822)
- Rutin inhibits the reaction [pirarubicin results in increased expression of MIR494 mRNA] (PMID 32864822)
- Rutin inhibits the reaction [pirarubicin results in increased expression of MIR6216 mRNA] (PMID 32864822)
- Rutin inhibits the reaction [pirarubicin results in increased expression of MIR664-2 mRNA] (PMID 32864822)
- Rutin inhibits the reaction [pirarubicin results in increased expression of MIR667 mRNA] (PMID 32864822)
- Rutin inhibits the reaction [pirarubicin results in increased expression of MIR743B mRNA] (PMID 32864822)
- Rutin inhibits the reaction [pirarubicin results in increased expression of MIR760 mRNA] (PMID 32864822)
- Rutin inhibits the reaction [[Copper Sulfate results in increased abundance of Copper] which results in increased activity of MPO protein] (PMID 32881150)
- [Lipopolysaccharides co-treated with Rutin] results in increased expression of MRC1 protein (PMID 28693884)
- [Rutin co-treated with Chitosan] inhibits the reaction [Cyclophosphamide results in decreased expression of NFE2L2 mRNA] (PMID 38211767)
- [Rutin co-treated with Hydrogen Peroxide] affects the localization of NFE2L2 protein (PMID 31412289)
- Rutin inhibits the reaction [Acrylamide results in decreased expression of NFE2L2 protein] (PMID 36657526)
